Pathway figure: In-depth comparative transcriptome analysis of intestines of red swamp crayfish, Procambarus clarkii, infected with WSSV
Paper: In-depth comparative transcriptome analysis of intestines of red swamp crayfish, Procambarus clarkii, infected with WSSV. Zhiqiang Du, et al. Sci Rep. 2016;6:26780. PMC4901281, Figure 7
Possible Homo sapiens genes, matched automatically to the figure's text: CBL, EPO, IL10, STAM, PIM1, IL6, MYC

Caption: Red boxes indicate significantly increased expression. Green boxes indicate significantly decreased expression. Black boxes indicate unchanged expression.
